HES7: pathway-derived functional interactions
Reactome functional interaction network. Organism: Homo sapiens.

- HES7 inhibits (-) and is acted on by [activation, inhibition, same complex, shared input] RBPJ.
- HES7 is acted on by [activation, same complex, shared input] CTNNB1, LEF1, MSGN1, NOTCH1, TBX6.
- HES7 is acted on by [expression control] EP300, HSF1, NR3C1, ZNF263.